MNXR185759: E2 ubiquitin-conjugating enzyme

Reaction: S-ubiquitinyl-UAP-E1-L-cysteine (MNXM1091381) = S-ubiquitinyl-UCP-E2-L-cysteine (MNXM1091464)
Mass and charge balanced.
Compounds:
- S-ubiquitinyl-UAP-E1-L-cysteine (MNXM1091381; seedM:cpd36307), C5H9N2O2S*3, charge 2, SMILES [*][NH2+]CC(=O)SC[C@H]([NH2+][*])C([*])=O
- S-ubiquitinyl-UCP-E2-L-cysteine (MNXM1091464; seedM:cpd37068), C5H9N2O2S*3, charge 2, SMILES [*][NH2+]CC(=O)SC[C@H]([NH2+][*])C([*])=O
EC numbers: 2.3.2.23 (E2 ubiquitin-conjugating enzyme)

The same reaction in each source database:
- ModelSEED rxn44492: S-ubiquitinyl-UAP-E1-L-cysteine = S-ubiquitinyl-UCP-E2-L-cysteine
